Regulator: AIM2 inflammasome
Type: complex
Organism: Homo sapiens
Identifier: SIGNOR-C222
Members: AIM2, CASP1, PYCARD

Targets:
AIM2 inflammasome (complex) up-regulates Pyroptosis (phenotype) (indirect). PMID 30166988
AIM2 inflammasome (complex) up-regulates the activity of Caspase 1 complex (complex) by cleavage. PMID 30288079